CRTC1 (Homo sapiens): relations recorded in PhosphoSitePlus

CRTC1 has its phosphorylation controlled by STK11 [PMID 17525332, 18669648, 19276368, 19648646, 20010869, 23186163 and 6 more].